RHEA:27457: 3-iodo-L-tyrosine + iodide + NADP(+) = 3,5-diiodo-L-tyrosine + NADPH + H(+)

Left side:
- 3-iodo-L-tyrosine [3-iodo-L-tyrosine zwitterion]: CHEBI:59898; formula C9H10INO3, charge 0; SMILES [NH3+][C@@H](Cc1ccc(O)c(I)c1)C(=O)[O-]
- iodide: CHEBI:16382; formula I, charge -1; SMILES [I-]
- NADP(+) [NADP(3−)]: CHEBI:58349; formula C21H25N7O17P3, charge -3; SMILES NC(=O)c1ccc[n+]([C@@H]2O[C@H](COP(=O)([O-])OP(=O)([O-])OC[C@H]3O[C@@H](n4cnc5c(N)ncnc54)[C@H](OP(=O)([O-])[O-])[C@@H]3O)[C@@H](O)[C@H]2O)c1
Right side:
- 3,5-diiodo-L-tyrosine [3,5-diiodo-L-tyrosinate(1−)]: CHEBI:57506; formula C9H8I2NO3, charge -1; SMILES [NH3+][C@@H](Cc1cc(I)c([O-])c(I)c1)C(=O)[O-]
- NADPH [NADPH(4−)]: CHEBI:57783; formula C21H26N7O17P3, charge -4; SMILES NC(=O)C1=CN([C@@H]2O[C@H](COP(=O)([O-])OP(=O)([O-])OC[C@H]3O[C@@H](n4cnc5c(N)ncnc54)[C@H](OP(=O)([O-])[O-])[C@@H]3O)[C@@H](O)[C@H]2O)C=CC1
- H(+) [hydron]: CHEBI:15378; formula H, charge 1; SMILES [H+]
Reaction SMILES (left to right): [NH3+][C@@H](CC1=CC=C(O)C(I)=C1)C(=O)[O-].[I-].NC(=O)C1=CC=C[N+]([C@@H]2O[C@H](COP(=O)([O-])OP(=O)([O-])OC[C@H]3O[C@@H](N4C=NC5=C4N=CN=C5N)[C@H](OP(=O)([O-])[O-])[C@@H]3O)[C@@H](O)[C@H]2O)=C1>>[NH3+][C@@H](CC1=CC(I)=C([O-])C(I)=C1)C(=O)[O-].NC(=O)C1=CN([C@@H]2O[C@H](COP(=O)([O-])OP(=O)([O-])OC[C@H]3O[C@@H](N4C=NC5=C4N=CN=C5N)[C@H](OP(=O)([O-])[O-])[C@@H]3O)[C@@H](O)[C@H]2O)C=CC1.[H+]
Status: approved, chemically balanced.
Cross-references: MetaCyc RXN-11331; KEGG R09522
Comment: RHEA:27457 part of RHEA:32479

Enzymes curated in Swiss-Prot (12 proteins, 12 organisms):
- Danio rerio (Zebrafish) (Brachydanio rerio): iyd, Iodotyrosine deiodinase (E7FDV5; physiological direction right-to-left; experimental; PMID:24153409)
- Daphnia pulex (Water flea): DAPPUDRAFT_205384, Iodotyrosine deiodinase (E9FR69; physiological direction right-to-left; experimental; PMID:24153409)
- Drosophila melanogaster (Fruit fly): Iyd, Iodotyrosine deiodinase (E1JIB2; physiological direction right-to-left; experimental; PMID:27643701)
- Haliscomenobacter hydrossis (strain ATCC 27775 / DSM 1100 / LMG 10767 / O): IYD, Iodotyrosine deiodinase (F4KU78; physiological direction right-to-left; experimental; PMID:24153409, PMID:28157283)
- Homo sapiens (Human): IYD, Iodotyrosine deiodinase 1 (Q6PHW0; physiological direction right-to-left; experimental; PMID:15289438, PMID:18434651, PMID:25395621, PMID:28157283)
- Hydra vulgaris (Hydra) (Hydra attenuata): IYD, Iodotyrosine deiodinase (T2MBC4; physiological direction right-to-left; experimental; PMID:24153409)
- Mus musculus (Mouse): Iyd, Iodotyrosine deiodinase 1 (Q9DCX8; physiological direction right-to-left; experimental; PMID:22238141)
- Nematostella vectensis (Starlet sea anemone): v1g105379, Iodotyrosine deiodinase (A7S5D9; physiological direction right-to-left; experimental; PMID:24153409)
- Thermotoga neapolitana (strain ATCC 49049 / DSM 4359 / NBRC 107923 / NS-E): IYD, Iodotyrosine deiodinase (B9K712; physiological direction right-to-left; experimental; PMID:34748729)
- Pongo abelii (Sumatran orangutan) (Pongo pygmaeus abelii): IYD, Iodotyrosine deiodinase 1 (Q5REW1; physiological direction right-to-left; by similarity)
- Rattus norvegicus (Rat): Iyd, Iodotyrosine deiodinase 1 (Q5BK17; physiological direction right-to-left; by similarity)
- Sus scrofa (Pig): IYD, Iodotyrosine deiodinase 1 (Q6TA49; physiological direction right-to-left; by similarity)

Literature: PMID:25395621, PMID:22238141, PMID:16316988, PMID:19436071, PMID:15289438, PMID:4394169, PMID:18434651
